MNXR183948: reaction in the MetaNetX namespace

Reaction: stellatic alcohol + Reduced flavin + O2 = stellatic aldehyde + Flavin + 2 H2O
Not balanced or not checked.
Compounds:
- stellatic alcohol (MNXM165161; metacycM:CPD-18554), C25H40O, charge 0, SMILES C=C(C)[C@H]1CC[C@]2(C)[C@@H]1CC[C@]1(C)C/C=C(\CO)CC/C=C(\C)CC[C@H]12
- Reduced flavin (MNXM728242; seedM:cpd21035), C12H11N4O2*, charge 0, SMILES [*]N1C2=CC(C)=C(C)C=C2NC2C(=O)NC(=O)N=C21
- O2 (MNXM735438; chebi:15379), O2, charge 0, SMILES O=O
- stellatic aldehyde (MNXM165162; metacycM:CPD-18555), C25H38O, charge 0, SMILES C=C(C)[C@H]1CC[C@]2(C)[C@@H]1CC[C@]1(C)C/C=C(\C=O)CC/C=C(\C)CC[C@H]12
- Flavin (MNXM729101; seedM:cpd11630), C12H9N4O2*, charge 0, SMILES [*]N1C2=CC(C)=C(C)C=C2N=C2C(=O)NC(=O)N=C21
- H2O (WATER; mnx:WATER), H2O, charge 0, SMILES [H]O[H]

The same reaction in each source database:
- ModelSEED rxn41269: O2 + Reduced flavin + stellatic alcohol = 2 H2O + H+ + Flavin + stellatic aldehyde
